Alkyl hydroperoxide reductase subunit C (ahpC, PA0139); also called Alkyl hydroperoxide reductase protein C22, Peroxiredoxin, SCRP-23, Sulfate starvation-induced protein 8, SSI8, Thioredoxin peroxidase

Organism: Pseudomonas aeruginosa PAO1
General function: Involved in peroxiredoxin activity
Specific function: Directly reduces organic hydroperoxides in its reduced dithiol form

Reactions:
2 Thiol-containing reductant + ROOH <=> Oxidized thiol-containing reductant + Water + ROH
an organic hydroperoxide + NADH + H + => an alcohol + NAD + + H 2O
2 R'-SH + ROOH => R'-S-S-R' + Water + ROH
an organic hydroperoxide + NADH + H+ => an alcohol + NAD+ + H2O

Metabolites:
Water

Gene Ontology:
Function: antioxidant activity; catalytic activity; oxidoreductase activity; oxidoreductase activity, acting on paired donors, with incorporation or reduction of molecular oxygen; peroxiredoxin activity
Process: cell redox homeostasis; cellular homeostasis; cellular process; metabolic process; oxidation reduction